Pathway figure: Proposed working model
Paper: Helicobacter pylori Induced Phosphatidylinositol-3-OH Kinase/mTOR Activation Increases Hypoxia Inducible Factor-1α to Promote Loss of Cyclin D1 and G0/G1 Cell Cycle Arrest in Human Gastric Cells. Jimena Canales, et al. Front Cell Infect Microbiol. 2017;7:92. PMC5368181, F9
Candidate Homo sapiens genes, from OCR of the figure and alias matching: MTOR, PIK3R4, PIK3R5, HIF1A, PIK3R3, PIK3R6, GNAS, PIK3CG, PIK3CA, GNAL, PIK3CD, PIK3CB

Caption: Proposed working model. H. pylori infection promotes the activation of PI3K and subsequently, of mTOR. The activation of this pathway increases the levels of HIF-1α, a protein mainly present in the nucleus. H. pylori-induced HIF-1α decreases the Cyclin D1 levels by a post-translational mechanism. Cyclin D1 is a protein necessary for G1 phase progression. Therefore, its reduction affects the normal progression of the cell cycle, promoting an arrest in G1 phase. Gray boxes: Inactive protein kinases. Green boxes: Active protein kinases associated with cell cycle progression. Blue boxes: effects linked to cell cycle arrest. Red boxes: HIF-1α as a switch between cell cycle progression and cell cycle arrest. Dashed arrows: steps ocurring by mechanism(s) that were not defined in this study.
